# 5-hydroxytryptamine:oxygen oxidoreductase(deaminating)(flavin-containing)
KEGG reaction R02908

[Equation]
Serotonin + H2O + Oxygen <=> 5-Hydroxyindoleacetaldehyde + Ammonia + Hydrogen peroxide

[Compounds]
  H2O (C00001, H2O)
  Oxygen (C00007, O2)
  Ammonia (C00014, NH3)
  Hydrogen peroxide (C00027, H2O2)
  Serotonin (C00780, C10H12N2O)
  5-Hydroxyindoleacetaldehyde (C05634, C10H9NO2)

[Substrate-product pairs]
  Serotonin / 5-Hydroxyindoleacetaldehyde (RC00062)
  Oxygen / Hydrogen peroxide (RC02755)

[Pathways]
  Tryptophan metabolism (map00380)
  Metabolic pathways (map01100)

[Enzymes]
  monoamine oxidase (EC 1.4.3.4)

[Orthologs]
  monoamine oxidase (MAO, aofH, K00274): human MAOA, MAOB

[Cross-references]
  RHEA: 69075
